Mir467a-3 (MGI:MGI:3719572)
GO-CAM causal activity model. Organism: Mus musculus.

Annotated activities:
- Mir467a-3 acts causally upstream of or within sensory perception of sound [expression pattern: PMID 23646144]
- Mir467a-3 acts causally upstream of or within positive regulation of cell growth [genetic interaction: PMID 21911408]
- Mir467a-3 acts causally upstream of or within cellular response to leukemia inhibitory factor [expression pattern: PMID 20439489]
- Mir467a-3 acts causally upstream of or within long-term synaptic potentiation [expression pattern: PMID 25858512]
Other statements:
- Mir467a-3 (part of RISC complex) [direct assay: PMID 23185045]